Organism: Homo sapiens

## Subunits
G1/S-specific cyclin-E1 (CCNE1, UniProt P24864). Essential for the control of the cell cycle at the G1/S (start) transition.
Cyclin-dependent kinase 2 (CDK2, UniProt P24941), EC 2.7.11.22. Serine/threonine-protein kinase involved in the control of the cell cycle; essential for meiosis, but dispensable for mitosis. Phosphorylates CTNNB1, USP37, p53/TP53, NPM1, CDK7, RB1, BRCA2, MYC, NPAT, EZH2. Triggers duplication of centrosomes and DNA. Acts at the G1-S transition to promote the E2F transcriptional program and the initiation of DNA synthesis, and modulates G2 progression; controls the timing of entry into mitosis/meiosis by controlling the subsequent activation of cyclin B/CDK1 by phosphorylation, and coordinates the activation of cyclin B/CDK1 at the centrosome and in the nucleus. Crucial role in orchestrating a fine balance between cellular proliferation, cell death, and DNA repair in human embryonic stem cells (hESCs). Activity of CDK2 is maximal during S phase and G2; activated by interaction with cyclin E during the early stages of DNA synthesis to permit G1-S transition, and subsequently activated by cyclin A2 (cyclin A1 in germ cells) during the late stages of DNA replication to drive the transition from S phase to mitosis, the G2 phase. EZH2 phosphorylation promotes H3K27me3 maintenance and epigenetic gene silencing. Phosphorylates CABLES1 (By similarity). Cyclin E/CDK2 prevents oxidative stress-mediated Ras-induced senescence by phosphorylating MYC. Involved in G1-S phase DNA damage checkpoint that prevents cells with damaged DNA from initiating mitosis; regulates homologous recombination-dependent repair by phosphorylating BRCA2, this phosphorylation is low in S phase when recombination is active, but increases as cells progress towards mitosis. In response to DNA damage, double-strand break repair by homologous recombination a reduction of CDK2-mediated BRCA2 phosphorylation. Phosphorylation of RB1 disturbs its interaction with E2F1. NPM1 phosphorylation by cyclin E/CDK2 promotes its dissociates from unduplicated centrosomes, thus initiating centrosome duplication. Cyclin E/CDK2-mediated phosphorylation of NPAT at G1-S transition and until prophase stimulates the NPAT-mediated activation of histone gene transcription during S phase. Required for vitamin D-mediated growth inhibition by being itself inactivated. Involved in the nitric oxide- (NO) mediated signaling in a nitrosylation/activation-dependent manner. USP37 is activated by phosphorylation and thus triggers G1-S transition. CTNNB1 phosphorylation regulates insulin internalization. Phosphorylates FOXP3 and negatively regulates its transcriptional activity and protein stability (By similarity). Phosphorylates CDK2AP2 (PubMed:12944431).
Cyclin-dependent kinase inhibitor 1B (CDKN1B, UniProt P46527). Important regulator of cell cycle progression. Involved in G1 arrest. Potent inhibitor of cyclin E- and cyclin A-CDK2 complexes. Forms a complex with cyclin type D-CDK4 complexes and is involved in the assembly, stability, and modulation of CCND1-CDK4 complex activation. Acts either as an inhibitor or an activator of cyclin type D-CDK4 complexes depending on its phosphorylation state and/or stoichometry.
Cyclin-dependent kinases regulatory subunit 1 (CKS1B, UniProt P61024). Binds to the catalytic subunit of the cyclin dependent kinases and is essential for their biological function.
Cullin-1 (CUL1, UniProt Q13616). Core component of multiple cullin-RING-based SCF (SKP1-CUL1-F-box protein) E3 ubiquitin-protein ligase complexes, which mediate the ubiquitination of proteins involved in cell cycle progression, signal transduction and transcription. In the SCF complex, serves as a rigid scaffold that organizes the SKP1-F-box protein and RBX1 subunits. May contribute to catalysis through positioning of the substrate and the ubiquitin-conjugating enzyme. The E3 ubiquitin-protein ligase activity of the complex is dependent on the neddylation of the cullin subunit and exchange of the substrate recognition component is mediated by TIP120A/CAND1. The functional specificity of the SCF complex depends on the F-box protein as substrate recognition component. SCF(BTRC) and SCF(FBXW11) direct ubiquitination of CTNNB1 and participate in Wnt signaling. SCF(FBXW11) directs ubiquitination of phosphorylated NFKBIA. SCF(BTRC) directs ubiquitination of NFKBIB, NFKBIE, ATF4, SMAD3, SMAD4, CDC25A, FBXO5 and probably NFKB2. SCF(SKP2) directs ubiquitination of phosphorylated CDKN1B/p27kip and is involved in regulation of G1/S transition. SCF(SKP2) directs ubiquitination of ORC1, CDT1, RBL2, ELF4, CDKN1A, RAG2, FOXO1A, and probably MYC and TAL1. SCF(FBXW7) directs ubiquitination of cyclin E, NOTCH1 released notch intracellular domain (NICD), and probably PSEN1. SCF(FBXW2) directs ubiquitination of GCM1. SCF(FBXO32) directs ubiquitination of MYOD1. SCF(FBXO7) directs ubiquitination of BIRC2 and DLGAP5. SCF(FBXO33) directs ubiquitination of YBX1. SCF(FBXO1) directs ubiquitination of BCL6 and DTL but does not seem to direct ubiquitination of TP53. SCF(BTRC) mediates the ubiquitination of NFKBIA at 'Lys-21' and 'Lys-22'; the degradation frees the associated NFKB1-RELA dimer to translocate into the nucleus and to activate transcription. SCF(CCNF) directs ubiquitination of CCP110. SCF(FBXL3) and SCF(FBXL21) direct ubiquitination of CRY1 and CRY2. SCF(FBXO9) direct ubiquitination of TTI1 and TELO2. SCF(FBXO10) directs ubiquitination of BCL2.
E3 ubiquitin-protein ligase RBX1 (RBX1, UniProt P62877), EC 6.3.2.-. E3 ubiquitin ligase component of multiple cullin-RING-based E3 ubiquitin-protein ligase complexes which mediate the ubiquitination and subsequent proteasomal degradation of target proteins, including proteins involved in cell cycle progression, signal transduction, transcription and transcription-coupled nucleotide excision repair. The functional specificity of the E3 ubiquitin-protein ligase complexes depends on the variable substrate recognition components. As a component of the CSA complex promotes the ubiquitination of ERCC6 resulting in proteasomal degradation. Through the RING-type zinc finger, seems to recruit the E2 ubiquitination enzyme, like CDC34, to the complex and brings it into close proximity to the substrate. Probably also stimulates CDC34 autoubiquitination. May be required for histone H3 and histone H4 ubiquitination in response to ultraviolet and for subsequent DNA repair. Promotes the neddylation of CUL1, CUL2, CUL4 and CUL4 via its interaction with UBE2M. Involved in the ubiquitination of KEAP1, ENC1 and KLHL41. In concert with ATF2 and CUL3, promotes degradation of KAT5 thereby attenuating its ability to acetylate and activate ATM.
S-phase kinase-associated protein 1 (SKP1, UniProt P63208). Essential component of the SCF (SKP1-CUL1-F-box protein) ubiquitin ligase complex, which mediates the ubiquitination of proteins involved in cell cycle progression, signal transduction and transcription. In the SCF complex, serves as an adapter that links the F-box protein to CUL1. The functional specificity of the SCF complex depends on the F-box protein as substrate recognition component. SCF(BTRC) and SCF(FBXW11) direct ubiquitination of CTNNB1 and participate in Wnt signaling. SCF(FBXW11) directs ubiquitination of phosphorylated NFKBIA. SCF(BTRC) directs ubiquitination of NFKBIB, NFKBIE, ATF4, SMAD3, SMAD4, CDC25A, FBXO5 and probably NFKB2. SCF(SKP2) directs ubiquitination of phosphorylated CDKN1B/p27kip and is involved in regulation of G1/S transition. SCF(SKP2) directs ubiquitination of ORC1, CDT1, RBL2, ELF4, CDKN1A, RAG2, FOXO1A, and probably MYC and TAL1. SCF(FBXW7) directs ubiquitination of cyclin E, NOTCH1 released notch intracellular domain (NICD), and probably PSEN1. SCF(FBXW2) directs ubiquitination of GCM1. SCF(FBXO32) directs ubiquitination of MYOD1. SCF(FBXO7) directs ubiquitination of BIRC2 and DLGAP5. SCF(FBXO33) directs ubiquitination of YBX1. SCF(FBXO11) directs ubiquitination of BCL6 and DTL but does not seem to direct ubiquitination of TP53. SCF(BTRC) mediates the ubiquitination of NFKBIA at 'Lys-21' and 'Lys-22'; the degradation frees the associated NFKB1-RELA dimer to translocate into the nucleus and to activate transcription. SCF(CCNF) directs ubiquitination of CCP110. SCF(FBXL3) and SCF(FBXL21) direct ubiquitination of CRY1 and CRY2. SCF(FBXO9) direct ubiquitination of TTI1 and TELO2. SCF(FBXO10) direct ubiquitination of BCL2.
S-phase kinase-associated protein 2 (SKP2, UniProt Q13309). Substrate recognition component of a SCF (SKP1-CUL1-F-box protein) E3 ubiquitin-protein ligase complex which mediates the ubiquitination and subsequent proteasomal degradation of target proteins involved in cell cycle progression, signal transduction and transcription. Specifically recognizes phosphorylated CDKN1B/p27kip and is involved in regulation of G1/S transition. Degradation of CDKN1B/p27kip also requires CKS1. Recognizes target proteins ORC1, CDT1, RBL2, KMT2A/MLL1, CDK9, RAG2, FOXO1, UBP43, and probably MYC, TOB1 and TAL1. Degradation of TAL1 also requires STUB1. Recognizes CDKN1A in association with CCNE1 or CCNE2 and CDK2. Promotes ubiquitination and destruction of CDH1 in a CK1-Dependent Manner, thereby regulating cell migration.

Enzyme or complex: p27-cyclinE-Cdk2 - Ubiquitin E3 ligase (SKP1A, SKP2, CUL1, CKS1B, RBX1) complex